Pathway: N(7)-methylguanine-tRNA biosynthesis
Organism: Agrobacterium fabrum (strain C58 / ATCC 33970) (Agrobacterium tumefaciens (strain C58))

Class: tRNA modification

Member: tRNA (guanine-N(7)-)-methyltransferase, gene trmB (Atu0363), UniProt Q8UID4, EC 2.1.1.33
  guanosine(46) in tRNA + S-adenosyl-L-methionine = N(7)-methylguanosine(46) in tRNA + S-adenosyl-L-homocysteine [RHEA:42708]
  Evidence for the pathway: by sequence model
